Curated chemical-gene interactions, Comparative Toxicogenomics Database
Organism: Mus musculus

Effects on cell and tissue processes:
- the compound results in increased DNA modification, in RAW 264.7 Cells, Mitochondria, Chromosomes (PMID 29438559)
- BMPR2 gene mutant form promotes the reaction [the compound results in increased DNA modification], in Lung, Microvessels, Endothelial Cells, Cells, Cultured, Mitochondria, Chromosomes (PMID 29438559)
- MitoTEMPO inhibits the reaction [the compound results in increased DNA modification], in RAW 264.7 Cells, Mitochondria, Chromosomes (PMID 29438559)
- MitoTEMPO inhibits the reaction [Rotenone promotes the reaction [the compound results in increased DNA modification]], in RAW 264.7 Cells, Mitochondria, Chromosomes (PMID 29438559)
- Rotenone promotes the reaction [the compound results in increased DNA modification], in RAW 264.7 Cells, Mitochondria, Chromosomes (PMID 29438559)

Compound: 3-(2'-deoxy-beta-D-erythro-pentofuranosyl)pyrimido(1,2-alpha)purin-10(3H)-one (MeSH C491625)
